lawsone
Mus musculus, Comparative Toxicogenomics Database, MeSH C005090

Lawsone results in decreased expression of protein:
- Mitf (PMID 25584612)

Interactions in context:
- lawsone results in decreased expression of and results in decreased activity of TYR protein (PMID 25584612)

Effects on cell and tissue processes:
- lawsone results in decreased cellular metabolic process, in Melanocytes, Cell Line, Tumor (PMID 25584612)
- lawsone promotes the reaction [INS protein results in increased establishment of protein localization to plasma membrane], in 3T3-L1 Cells (PMID 30591588)
- lawsone promotes the reaction [[INS protein results in increased establishment of protein localization to plasma membrane] which affects the localization of SLC2A4 protein], in 3T3-L1 Cells (PMID 30591588)
- lawsone affects melanin biosynthetic process, in Melanocytes, Cell Line, Tumor (PMID 25584612)
- [lawsone affects melanin biosynthetic process] which results in decreased abundance of Melanins, in Melanocytes, Cell Line, Tumor (PMID 25584612)
